A drug

[Properties]
- Formula: (C3708H5735N1013O1111S28)2
- Exact mass: 166253.1173
- Mol weight: 166356.42
- Type: Peptide
- Sequence: MSETSRTAFG GRRAVPPNNS NAAEDDLPTV ELQGVVPRGV NLQEFLNVTS VHLFKERWDT NKVDHHTDKY ENNKLIVRRG QSFYVQIDFS RPYDPRRDLF RVEYVIGRYP QENKGTYIPV PIVSELQSGK WGAKIVMRED RSVRLSIQSS PKCIVGKFRM YVAVWTPYGV LRTSRNPETD TYILFNPWCE DDAVYLDNEK EREEYVLNDI GVIFYGEVND IKTRSWSYGQ FEDGILDTCL YVMDRAQMDL SGRGNPIKVS RVGSAMVNAK DDEGVLVGSW DNIYAYGVPP SAWTGSVDIL LEYRSSENPV RYGQCWVFAG VFNTFLRCLG IPARIVTNYF SAHDNDANLQ MDIFLEEDGN VNSKLTKDSV WNYHCWNEAW MTRPDLPVGF GGWQAVDSTP QENSDGMYRC GPASVQAIKH GHVCFQFDAP FVFAEVNSDL IYITAKKDGT HVVENVDATH IGKLIVTKQI GGDGMMDITD TYKFQEGQEE ERLALETALM YGAKKPLNTE GVMKSRSNVD MDFEVENAVL GKDFKLSITF RNNSHNRYTI TAYLSANITF YTGVPKAEFK KETFDVTLEP LSFKKEAVLI QAGEYMGQLL EQASLHFFVT ARINETRDVL AKQKSTVLTI PEIIIKVRGT QVVGSDMTVT VEFTNPLKET LRNVWVHLDG PGVTRPMKKM FREIRPNSTV QWEEVCRPWV SGHRKLIASM SSDSLRHVYG ELDVQIQRRP SM

[Efficacy]
- Bleeding suppressant, Replenisher (coagulation factor)

[Interactions]
- Drug interaction

[Class]
- Blood modifier agent
- DG02016  Hemostatics
- DG02014  Blood coagulation accelerant
- DG02013  Blood coagulation factor

The drug described above: Catridecacog (INN)
KEGG drug D10532
Also called: Catridecacog (genetical recombination) (JAN); NovoThirteen (TN)

[Classification]
- Anatomical Therapeutic Chemical (ATC) classification > B BLOOD AND BLOOD FORMING ORGANS > B02 ANTIHEMORRHAGICS > B02B VITAMIN K AND OTHER HEMOSTATICS > B02BD Blood coagulation factors > B02BD11 Catridecacog
- Therapeutic category of drugs in Japan > 6  Agents against pathologic organisms and parasites > 63  Biological preparations > 634  Human blood preparations > 6343  Plasma preparations
- Drug groups > Blood modifier agent > DG02016  Hemostatics > DG02014  Blood coagulation accelerant > DG02013  Blood coagulation factor
- New drug approvals in Europe [br08329.html] > European public assessment reports (EPAR) authorised medicine
- New drug approvals in Japan [br08318.html] > Drugs with new active ingredients

[Comment]
- Catridecacog is recombinant human blood coagulation factor XIII analog.
- Therapeutic category: 6343
- ATC code: B02BD11
- Product: D10532<JP>

[Cross-references]
- CAS: 606138-08-3
- PubChem: 254741494
